glycogen-L02
Metabolism Regulation Maps. Organism: Homo sapiens.

Interactions:
1. GCG [EXTRACELLULAR SPACE] + GCGR [PLASMA MEMBRANE] => GCGR:GCG [PLASMA MEMBRANE]
2. GTP [PLASMA MEMBRANE] + G protein (GNG:GNB:GDP:GNA) [PLASMA MEMBRANE] => GDP [PLASMA MEMBRANE] + GNB:GNG [PLASMA MEMBRANE] + GNA:GTP [PLASMA MEMBRANE] (catalysed by GCGR:GCG [PLASMA MEMBRANE])
3. ADCY [PLASMA MEMBRANE] + GNA:GTP [PLASMA MEMBRANE] => ADCY:GNA:GTP [PLASMA MEMBRANE]
4. ATP [CYTOPLASM] => PPi [CYTOPLASM] + cAMP [CYTOPLASM] (catalysed by ADCY:GNA:GTP [PLASMA MEMBRANE])
5. cAMP [CYTOPLASM] + PKA cat:PKA reg [PLASMA MEMBRANE] => cAMP:PKA reg:cAMP:PKA cat [PLASMA MEMBRANE]
6. cAMP:PKA reg:cAMP:PKA cat [PLASMA MEMBRANE] => cAMP:PKA reg:cAMP [PLASMA MEMBRANE] + PKA cat {active} [CYTOPLASM]
7. PHK:CALM (PHKA2:PHKG2:PHKB:Calmodulin {Ca2+}) [CYTOPLASM] => PHK:CALM (Calmodulin {Ca2+}:PHKB {P}:PHKG2:PHKA2 {P}) [CYTOPLASM] (catalysed by PKA cat {active} [CYTOPLASM])
8. PHK:CALM (Calmodulin {Ca2+}:PHKB {P}:PHKG2:PHKA2 {P}) [CYTOPLASM] => PHKG2 [CYTOPLASM] + PHK:CALM (PHKB {P}:PHKA2 {P}:Calmodulin {Ca2+}) [CYTOPLASM]
9. PYGL [CYTOPLASM] => PYGL {P} [CYTOPLASM] (catalysed by PHKG2 [CYTOPLASM])
10. glucose (N:n+1) [CYTOPLASM] => α-D-glucose-1P [CYTOPLASM] + glucose (N:n) [CYTOPLASM] (catalysed by PYGL {P} [CYTOPLASM])
11. PYGL {P} [CYTOPLASM] => PYGL [CYTOPLASM] (catalysed by PPP1 [CYTOPLASM])
12. UDP-D-glucose [CYTOPLASM] + glucose (N:n) [CYTOPLASM] => glucose (N:n+1) [CYTOPLASM] (catalysed by GYS2 [CYTOPLASM])
13. UTP [CYTOPLASM] + α-D-glucose-1P [CYTOPLASM] => Pi [CYTOPLASM] + UDP-D-glucose [CYTOPLASM] (catalysed by UGP2 [CYTOPLASM])
14. INS [EXTRACELLULAR SPACE] + INSR [PLASMA MEMBRANE] => INS:INSR {P} [PLASMA MEMBRANE]
15. IRS [CYTOPLASM] + INS:INSR {P} [PLASMA MEMBRANE] => INS:INSR:IRS1 (INS:INSR {P}:IRS {P}) [PLASMA MEMBRANE]
16. INS:INSR:IRS1 (INS:INSR {P}:IRS {P}) [PLASMA MEMBRANE] => INS:INSR {P} [PLASMA MEMBRANE] + IRS1 {P} [CYTOPLASM]
17. PI3K [CYTOPLASM] + IRS1 {P} [CYTOPLASM] => IRS1 {P}:PI3K [CYTOPLASM]
18. PI(4,5)P2 [PLASMA MEMBRANE] => PI(3,4,5)P3 [PLASMA MEMBRANE] (catalysed by IRS1 {P}:PI3K [CYTOPLASM])
19. PI(3,4,5)P3 [PLASMA MEMBRANE] + PDPK1 [CYTOPLASM] => PDPK1:PIP3 (PDPK1:PI(3,4,5)P3) [PLASMA MEMBRANE]
20. PI(3,4,5)P3 [PLASMA MEMBRANE] + AKT1 [CYTOPLASM] => AKT1:PIP3 (PI(3,4,5)P3:AKT1) [PLASMA MEMBRANE]
21. AKT1:PIP3 (PI(3,4,5)P3:AKT1) [PLASMA MEMBRANE] => AKT1:PIP3 (AKT1 {P}:PI(3,4,5)P3) [PLASMA MEMBRANE] (catalysed by PDPK1:PIP3 (PDPK1:PI(3,4,5)P3) [PLASMA MEMBRANE])
22. GSK3B [CYTOPLASM] => GSK3B {P} [CYTOPLASM] (catalysed by AKT1:PIP3 (AKT1 {P}:PI(3,4,5)P3) [PLASMA MEMBRANE])
23. GYS2 [CYTOPLASM] => GYS2 {P} [CYTOPLASM] (catalysed by GSK3B [CYTOPLASM])
24. GYS2 {P} [CYTOPLASM] => GYS2 [CYTOPLASM] (catalysed by PPP1 [CYTOPLASM])
25. Ca2+ [CYTOPLASM] + PHK:CALM (PHKG2:Calmodulin:PHKB:PHKA2) [CYTOPLASM] => PHK:CALM (PHKA2:PHKG2:PHKB:Calmodulin {Ca2+}) [CYTOPLASM]

Genes: PHKA2, PHKG2, PHKB, GCGR, GCG, INS, INSR, IARS1, IRS1, AKT1, PDPK1, GSK3B, GYS2, UGP2, PYGL

Small molecules and drugs: cAMP, GDP, GTP, PI(3,4,5)P3, PI(4,5)P2, glucose (N:n+1), glucose (N:n), UDP-D-glucose, α-D-glucose-1P, UTP, Pi, Ca2+, ATP, PPi